Kinetic measurements of one enzymatic reaction
Petroselinum crispum: 4-coumarate---CoA ligase (EC 6.2.1.12). Source: 4-Coumarate:CoA ligase from cell suspension cultures of Petroselinum hortense Hoffm. Partial purification, substrate specificity, and further properties (PMID 921295).
  forward direction; pH 7.8, 30 °C; Km(4-Methoxycinnamate) 0.0005 M, Vmax 7e-12 katal, Vmax/Km(4-Methoxycinnamate) 1.4e-08 katal M^-1 , concentration(ATP) 0.005 M, concentration(4-Methoxycinnamate) 0.0005 M, concentration(Coenzyme A) 0.0003 M

Reaction: ATP + Coenzyme A + 4-Methoxycinnamate <-> Diphosphate + AMP + 4-Methoxycinnamoyl-CoA (SABIO-RK)